Anaplerotic Reactions in Escherichia coli O157:H7 str. EC4115
Subsystem of iECH74115_1262, a genome-scale metabolic model of Escherichia coli O157:H7 str. EC4115. It holds 8 reactions and 9 genes.

- Isocitrate → Glyoxylate + Succinate in the cytosol. Isocitrate lyase (EC 4.1.3.1), encoded by aceA. Rhea 13248, 13245; KEGG R00479; MetaNetX MNXR100789.
- Acetyl-CoA + Glyoxylate + H2O → CoA + H+ + L-Malate in the cytosol. Malate synthase (EC 2.3.3.9), encoded by aceB. Rhea 18181, 18182; KEGG R00472; MetaNetX MNXR101347.
- L-Malate + NAD+ → CO2 + NADH + Pyruvate in the cytosol. Malic enzyme (NAD) (EC 1.1.1.38, 1.1.1.39), encoded by sfcA. Rhea 12655, 12654; KEGG R00214; MetaNetX MNXR101446.
- L-Malate + NADP+ → CO2 + NADPH + Pyruvate in the cytosol. Malic enzyme (NADP) (EC 1.1.1.40), encoded by maeB. Rhea 18255, 18256; KEGG R00216; MetaNetX MNXR101443.
- H2O + Diphosphate → H+ + 2 Phosphate in the cytosol. Inorganic diphosphatase (EC 3.6.1.1), encoded by surE or ppa or ppx. Rhea 24577, 24576; KEGG R00004; MetaNetX MNXR100808.
- H2O + Inorganic triphosphate → H+ + Phosphate + Diphosphate in the cytosol. Inorganic triphosphatase (EC 3.6.1.25), encoded by ppx or surE. Rhea 14158, 14160; KEGG R00138; MetaNetX MNXR103069.
- CO2 + H2O + Phosphoenolpyruvate → H+ + Oxaloacetate + Phosphate in the cytosol. Phosphoenolpyruvate carboxylase (EC 4.1.1.31), encoded by ppc. Rhea 23073, 23072; KEGG R00345; MetaNetX MNXR103096.
- ATP + Oxaloacetate → ADP + CO2 + Phosphoenolpyruvate in the cytosol. Phosphoenolpyruvate carboxykinase (EC 4.1.1.49), encoded by pckA. Rhea 18620, 18618; KEGG R00341; MetaNetX MNXR103099.

Genes: aceA, aceB, sfcA, maeB, surE, ppa, ppx, ppc, pckA